Organism: Homo sapiens
Category: Metabolite Pathway / Drug Action

Description
Streptokinase is a bacterial protein that is fibrinolytic and used to break down blood clots in myocardial infarction, pulmonary embolism and venous thromboembolism. It is administered intravenously and travels through the bloodstream to target blood clots. Streptokinase does this by converting plasminogen to its active form plasmin, by cleaving an arginine-valine bond. Once plasmin is activated it breaks down the fibrin mesh of the blood clot turning it into degradation products. Due to the anticoagulant and antiplatelet activity, herbs and supplements with a similar activity should be avoided such as garlic, ginger, bilberry, danshen, piracetam and ginkgo biloba.

Proteins
Coagulation factor VII (F7, P08709); Tissue factor (F3, P13726); Coagulation factor IX (F9, P00740); Prothrombin (F2, P00734); Coagulation factor VIII (F8, P00451); Coagulation factor V (F5, P12259); Coagulation factor X (F10, P00742); Plasminogen (PLG, P00747)

Compounds and other labels in the diagram
Calcium

References
PMID 31985996, PMID 14697452, PMID 17111203, PMID 6688357, PMID 2990550, PMID 14702039, PMID 2318848, PMID 3030813, PMID 14574404, PMID 6959130, PMID 6687940, PMID 6329734

Pathway: Streptokinase Action Pathway (new) (SMP0126642, PW128244)